Pathway: UMP biosynthesis via salvage pathway
Organism: Histophilus somni (strain 2336) (Haemophilus somnus)

Class: Pyrimidine metabolism

Sub-pathway: UMP from uracil
Step 1 of 1: Uracil phosphoribosyltransferase, gene upp (HSM_0281), UniProt B0UW86, EC 2.4.2.9
  UMP + diphosphate = 5-phospho-alpha-D-ribose 1-diphosphate + uracil [RHEA:13017]
  Cofactors: Mg(2+)
  Regulation: Allosterically activated by GTP.
  Function: Catalyzes the conversion of uracil and 5-phospho-alpha-D-ribose 1-diphosphate (PRPP) to UMP and diphosphate.
  Evidence for the pathway: by sequence model

Sub-pathway: UMP from uridine
Step 1 of 1: Uridine kinase, gene udk (HSM_0984), UniProt B0UT65, EC 2.7.1.48
  uridine + ATP = UMP + ADP + H(+) [RHEA:16825]
  cytidine + ATP = CMP + ADP + H(+) [RHEA:24674]
  Location: Cytoplasm
  Evidence for the pathway: by sequence model
